Organism: Mus musculus
Assembly: Heteropentamer

Components:
Gabra6 (Gamma-aminobutyric acid receptor subunit alpha-6, UniProt P16305), 2 copies
Gabrd (Gamma-aminobutyric acid receptor subunit delta, UniProt P22933), 1 copy
Gabrb3 (Gamma-aminobutyric acid receptor subunit beta-3, UniProt P63080), 2 copies

Ligands: Gamma-aminobutyric acid (CHEBI:16865)
Rhea reactions: RHEA:29823
Evidence: biological system reconstruction evidence based on homology evidence used in manual assertion (ECO:0005610)
References: PMID 34417930, PMID 18790874

Complex: GABA-A receptor, alpha6-beta3-delta
Complex Portal accession: CPX-2986
Also called: GABA-A receptor alpha6-beta3-delta; GABA-A (a6-b3-d) receptor; GABRA6-GABRB3-GABRD receptor; Gamma-aminobutyric acid (GABA-A) receptor

Ligand-gated chloride channel which acts as the main driver of fast inhibitory neurotransmission in the nervous system. GABA (CHEBI:16865), the major inhibitory neurotransmitter in the vertebrate brain, mediates neuronal inhibition by binding to the GABA/benzodiazepine receptor and opening a chloride ion-selective pore. GABA-A receptors assemble in specific combinations of receptor subunits from a pool of nineteen in a cell-type specific manner, giving rise to receptors with distinct distributions and functions in both physiological and disease states. Their many allosteric sites, which bind compounds with anticonvulsant, anti-anxiety, analgesic, sedative and anaesthetic properties make GABA-A receptors attractive drug targets.

Properties: Receptor components comprise an extracellular domain (ECD) rich in beta-sheets, a transmembrane domain (TMD) consisting of four alpha helices, and two intracellular, unstructured loops; a short M1-2 and a longer M3-4 loop, connecting the alpha-helices. The ECDs harbor the sites for the natural agonist GABA and drugs, such as benzodiazepines, while the TMD hosts the binding site for allosteric modulators such as endogenous neurosteroids.

Gene Ontology: GABA-A receptor complex (GO:1902711); chloride channel activity (GO:0005254); neurotransmitter receptor activity (GO:0030594); gamma-aminobutyric acid signaling pathway (GO:0007214)